Organism: Homo sapiens

Regulation collected from pathway and interaction resources:
1. ID1 (DNA-binding protein inhibitor ID-1) inhibits [this complex] [SIGNOR; PMID 9242638]
2. ID2 (DNA-binding protein inhibitor ID-2) inhibits [this complex] [SIGNOR; PMID 9242638]
3. ID3 (DNA-binding protein inhibitor ID-3) inhibits [this complex] [SIGNOR; PMID 9242638]

Intercellular roles and location: intracellular

Target: MYOD1+TCF12
Identifier: complex of P15172_Q99081